FAM86FP (Homo sapiens): relations recorded in Comparative Toxicogenomics Database

FAM86FP is affected by N,N-diethyl-m-toluamide [PMID 28991164]; benzo[a]pyrene [PMID 27901495]; bisphenol A [PMID 27685785]; cisplatin [PMID 27392435]; fipronil [PMID 28991164]; potassium chromate [PMID 22714537]; tunicamycin [PMID 29453283]; valproic acid [PMID 29154799].